# UNC13B (unc-13 homolog B)

Organism: Homo sapiens
Source: OmniPath curated transcription factor targets

Targets, with the resources that list them (1):
- SNAP25_STX1A_VAMP2: SIGNOR; PMID 30267828
